Regulated entity: GRIK2
Type: protein
Organism: Homo sapiens
Identifier: Q13002
Protein name: Glutamate receptor ionotropic, kainate 2

Curated causal relations that act on it:
glutamic acid (small molecule) up-regulates the activity of GRIK2 by chemical activation.
  Evidence (PMID 27586965; Homo sapiens): Glutamate is the major excitatory neurotransmitter in the mammalian central nervous system (CNS) and exerts its biological activity through a variety of receptors. Glutamate receptors (GluRs) are divided into two major classes on the basis of the mechanism by which they relay their signal: the ionotropic glutamate receptors (iGluRs), which are ligand-gated cation channels, and the metabotropic glutamate receptors (mGluRs) that are G protein-coupled receptors

PRKACA (cAMP-dependent protein kinase catalytic subunit alpha) up-regulates the activity of GRIK2 by phosphorylation at Ser715 (FMSSRRQsVLVKSNE).
  Evidence (PMID 8094892; Homo sapiens, HEK-293 cell): GluR6 glutamate receptor, transiently expressed in mammalian cells, is directly phosphorylated by PKA, and that intracellularly applied PKA increases the amplitude of the glutamate response. Site-specific mutagenesis of the serine residue (Ser 684) representing a PKA consensus site completely eliminates PKA-mediated phosphorylation of this site as well as the potentiation of the glutamate response.

SRC (Proto-oncogene tyrosine-protein kinase Src) up-regulates the activity of GRIK2 by phosphorylation at Tyr590 (RFSPYEWyNPHPCNP).
  Evidence (PMID 25201974; Homo sapiens, HEK-293 cell): GluK2 binds to Src, and the tyrosine residue at position 590 (Y590) on GluK2 is a major site of phosphorylation by Src kinases. GluK2 phosphorylation at Y590 is responsible for increases in whole-cell currents and calcium influx in response to transient kainate stimulation.

KLHL17 (Kelch-like protein 17) destabilizes GRIK2 by binding.
  Evidence (PMID 17062563; Chlorocebus aethiops, COS-7 cell): Here, we report that actinfilin is able to bind to GluR6, a kainate-type glutamate receptor subunit, and target GluR6 for degradation. Like many members of its protein family, actinfilin acts as a substrate adaptor, binding Cullin 3 (Cul3) and linking GluR6 to the E3 ubiquitin-ligase complex. Together our data demonstrate that actinfilin acts as a scaffold, linking GluR6 to the Cul3 ubiquitin ligase to provide a novel mechanism for kainate receptor degradation.

Cullin 3-RBX1-Skp1 (complex: RBX1, SKP1, CUL3) destabilizes GRIK2 by polyubiquitination.
  Evidence (PMID 17062563; Chlorocebus aethiops, COS-7 cell): Here, we report that actinfilin is able to bind to GluR6, a kainate-type glutamate receptor subunit, and target GluR6 for degradation. Like many members of its protein family, actinfilin acts as a substrate adaptor, binding Cullin 3 (Cul3) and linking GluR6 to the E3 ubiquitin-ligase complex. Together our data demonstrate that actinfilin acts as a scaffold, linking GluR6 to the Cul3 ubiquitin ligase to provide a novel mechanism for kainate receptor degradation.

PRKN (E3 ubiquitin-protein ligase parkin) destabilizes GRIK2 by ubiquitination.
  Evidence (PMID 25316086; Homo sapiens): Parkin interacts with and ubiquitinates the GluK2 KAR subunit and regulates GluK2 levels and KAR currents. The loss of parkin function increases surface and total GluK2 levels, and consistently increases KAR currents.